A third proteolytic cleavage releases NICD
Signed pathway graph from Reactome. Organism: Homo sapiens.
Genes (4): NOTCH1, NOTCH2, NOTCH3, NOTCH4

gamma-secretase complex activates or gives rise to (+) NOTCH3; NOTCH2; UniProt:P46531 NOTCH1 subunit 1755 2556 1755-2556; NOTCH4
NOTCH4 activates or gives rise to (+) NOTCH4
NOTCH2 activates or gives rise to (+) NOTCH2
NOTCH3 activates or gives rise to (+) NOTCH3
UniProt:P46531 NOTCH1 subunit 1722 2556 1722-2556 activates or gives rise to (+) UniProt:P46531 NOTCH1 subunit 1722 1754 1722-1754; UniProt:P46531 NOTCH1 subunit 1755 2556 1755-2556